TAF1 (TATA-box binding protein associated factor 1)
Homo sapiens, CollecTRI2

Regulator class: DNA-binding transcription factor
Content: signed links from curated resources and from text mining of abstracts (ExTRI2); counts in brackets are statements of an increase or a decrease

Activated targets (16):
- CDKN1B (cyclin dependent kinase inhibitor 1B): ExTRI2, GEREDB; PMID 18684994
- CCND1 (cyclin D1): ExTRI2, GEREDB, NTNU Curated (10 up, 2 down); PMID 15893730, 10086334, 15870300, 12569092, 22711989, 9154827
- MYB (MYB proto-oncogene, transcription factor): NTNU Curated (2 up, 0 down); PMID 12771944
- NOTCH1 (notch receptor 1): ExTRI2; PMID 35419917
- CCNA2 (cyclin A2): ExTRI2, GEREDB, NTNU Curated (5 up, 1 down); PMID 10086334, 9334328, 11287574, 17166848, 22711989, 9388200
- FOS (Fos proto-oncogene, AP-1 transcription factor subunit): ExTRI2 (2 up, 0 down); PMID 2119495, 15870300
- GAS5 (growth arrest specific 5): ExTRI2; PMID 34898279
- TGFB1 (transforming growth factor beta 1): ExTRI2 (2 up, 0 down); PMID 36368153
- TOP2A (DNA topoisomerase II alpha): ExTRI2 (2 up, 0 down); PMID 31720085
- POLI (DNA polymerase iota): ExTRI2, NTNU Curated; PMID 12498690
- IGF2 (insulin like growth factor 2): ExTRI2; PMID 30971498
- JAK2 (Janus kinase 2): ExTRI2; PMID 31135274
- ESR1 (estrogen receptor 1): ExTRI2; PMID 8152428
- AR (androgen receptor): ExTRI2, TRRUST (5 up, 0 down); PMID 20181722
- IKZF3 (IKAROS family zinc finger 3): ExTRI2; PMID 38018448
- DCTN6 (dynactin subunit 6): ExTRI2; PMID 18684994

Repressed targets (10):
- BAX (BCL2 associated X, apoptosis regulator): GOA; PMID 17237821
- CDKN1A (cyclin dependent kinase inhibitor 1A): ExTRI2, TRRUST, GOA (1 up, 3 down); PMID 17996705, 24289924, 14993269
- CHEK1 (checkpoint kinase 1): ExTRI2; PMID 15169897
- DRD2 (dopamine receptor D2): ExTRI2, GEREDB (1 up, 1 down); PMID 17273961, 21034368
- IGFBP1 (insulin like growth factor binding protein 1): ExTRI2; PMID 9178756
- LGALS7B (galectin 7B): GOA; PMID 24289924
- MDM2 (MDM2 proto-oncogene): ExTRI2, GOA, GEREDB (1 up, 1 down); PMID 17237821, 10891494, 18548200
- RUNX2 (RUNX family transcription factor 2): ExTRI2; PMID 19959467
- SRC (SRC proto-oncogene, non-receptor tyrosine kinase): ExTRI2, TRRUST (2 up, 1 down); PMID 14993269
- TP53 (tumor protein p53): ExTRI2, GOA (0 up, 3 down); PMID 24289924, 17237821, 35191694, 15169897

Targets with no sign in the literature, given a positive sign by the database's default rules (16):
- BCL2A1 (BCL2 related protein A1): ExTRI2; PMID 12665576
- EGFR (epidermal growth factor receptor): GEREDB; PMID 9699517
- ETS2 (ETS proto-oncogene 2, transcription factor): ExTRI2; PMID 20045441
- FTO (FTO alpha-ketoglutarate dependent dioxygenase): ExTRI2; PMID 32500354
- GPX1 (glutathione peroxidase 1): ExTRI2; PMID 28673515
- HLA-A (major histocompatibility complex, class I, A): GEREDB; PMID 10744699
- HMGA2 (high mobility group AT-hook 2): ExTRI2; PMID 31325436
- HSPA5 (heat shock protein family A (Hsp70) member 5): ExTRI2; PMID 21221131
- KLK3 (kallikrein related peptidase 3): ExTRI2; PMID 20181722
- LRIG2 (leucine rich repeats and immunoglobulin like domains 2): ExTRI2, TRRUST; PMID 22721266
- PAX3 (paired box 3): ExTRI2; PMID 21145483
- SGO2 (shugoshin 2): ExTRI2; PMID 31527146
- SLC2A1 (solute carrier family 2 member 1): NTNU Curated; PMID 15808844
- SREBF1 (sterol regulatory element binding transcription factor 1): ExTRI2; PMID 37132394
- TAF7 (TATA-box binding protein associated factor 7): ExTRI2; PMID 22711989
- TBP (TATA-box binding protein): ExTRI2, TRRUST; PMID 16858867, 29545534
